Data on one enzyme class from the literature (BRENDA)
Reaction: D-alanine + (R)-lactate + ATP = D-alanyl-(R)-lactate + ADP + phosphate

Meziane-Cherif, D.; Badet-Denisot, M.A.; Evers, S.; Courvalin, P.; Badet, B. Purification and characterization of the VanB ligase associated with type B vancomycin resistance in Enterococcus faecalis V583 (1994), FEBS Lett., 354, 140-142.
Organisms: Enterococcus faecalis
Substrates and products: D-Ala + D-2-hydroxybutanoate + ATP -> D-Ala-D-2-hydroxybutanoate + ADP + phosphate; D-Ala + D-2-hydroxyvalerate + ATP -> D-Ala-D-2-hydroxyvalerate + ADP + phosphate; D-Ala + D-Ala + ATP -> D-Ala-D-Ala + ADP + phosphate; D-Ala + D-lactate + ATP -> D-Ala-D-lactate + ADP + phosphate
KM: 1.2 mM for D-Ala (cosubstrate D-Ala, binding of N-terminal Ala residue. pH not specified in the publication, temperature not specified in the publication); 3 mM for D-2-hydroxybutanoate (pH not specified in the publication, temperature not specified in the publication); 8.3 mM for D-2-hydroxyvalerate (pH not specified in the publication, temperature not specified in the publication); 11.4 mM for D-lactate (pH not specified in the publication, temperature not specified in the publication); 34 mM for D-Ala (cosubstrate D-Ala, binding of C-terminal Ala residue. pH not specified in the publication, temperature not specified in the publication)
kcat: 0.25 s-1 for D-2-hydroxybutanoate (pH not specified in the publication, temperature not specified in the publication); 0.42 s-1 for D-2-hydroxyvalerate (pH not specified in the publication, temperature not specified in the publication); 0.47 s-1 for D-lactate (pH not specified in the publication, temperature not specified in the publication); 4.1 s-1 for D-Ala (pH not specified in the publication, temperature not specified in the publication)
kcat/KM: 0.0414 mM-1 s-1 for D-lactate (pH not specified in the publication, temperature not specified in the publication); 0.05 mM-1 s-1 for D-2-hydroxyvalerate (pH not specified in the publication, temperature not specified in the publication); 0.084 mM-1 s-1 for D-2-hydroxybutanoate (pH not specified in the publication, temperature not specified in the publication); 0.12 mM-1 s-1 for D-Ala (pH not specified in the publication, temperature not specified in the publication)
Subunits: x * 38000, SDS-PAGE
Molecular weight: 38000 Da (x * 38000, SDS-PAGE)
Cloning: epxression in Escherichia coli

Perichon, B.; Casadewall, B.; Reynolds, P.; Courvalin, P. Glycopeptide-resistant Enterococcus faecium BM4416 is a VanD-type strain with an impaired D-alanine:D-alanine ligase (2000), Antimicrob. Agents Chemother., 44, 1346-1348.
Organisms: Enterococcus faecium, Enterococcus faecium BM4416
Function: physiological function (resistance to glycopeptides in Enterococcus faecium BM4416 is due to synthesis of late peptidoglycan precursors ending in D-AlaD-Lac. Strain BM4416 mainly produces UDP-MurNAc-pentadepsipeptide, 69%, terminating in D-AlaD-Lac, UDP-MurNAc-tetrapeptide, 24%, and UDP-MurNAc-tripeptide, 7%. No significant amounts of UDP-MurNAc-pentapeptide are found. Constitutive resistance is encoded by a vanD operon closely related to that of Enterococcus faecium BM4339 and also located in the chromosome. Both VanD-type strains produce an inactivated D-Ala:D-Ala ligase due to an insertion in the ddl gene) [Enterococcus faecium]

Sova, M.; Cadez, G.; Turk, S.; Majce, V.; Polanc, S.; Batson, S.; Lloyd, A.J.; Roper, D.I.; Fishwick, C.W.; Gobec, S. Design and synthesis of new hydroxyethylamines as inhibitors of D-alanyl-D-lactate ligase (VanA) and D-alanyl-D-alanine ligase (DdlB) (2009), Bioorg. Med. Chem. Lett., 19, 1376-1379.
Organisms: Enterococcus faecium
Inhibitors (-): 1-[[(4-fluorophenyl)sulfonyl]amino]-3-(morpholin-4-yl)propan-2-yl dihydrogen phosphate (75% inhibition at 0.5 mM); 1-[[(4-fluorophenyl)sulfonyl]amino]-3-(morpholin-4-yl)propan-2-yl phenyl hydrogen phosphate (65% inhibition at 0.5 mM); 1-[[(4-methoxyphenyl)sulfonyl]amino]-3-(morpholin-4-yl)propan-2-yl dihydrogen phosphate (83% inhibition at 0.5 mM)

Neuhaus, F.C. Role of Arg301 in substrate orientation and catalysis in subsite 2 of D-alanine:D-alanine (D-lactate) ligase from Leuconostoc mesenteroides: A molecular docking study (2010), J. Mol. Graph. Model., 28, 728-734.
Organisms: Leuconostoc mesenteroides
Reaction and mechanism: D-alanine + (R)-lactate + ATP = D-alanyl-(R)-lactate + ADP + phosphate (Arg301 has a dual function in a sequential reaction mechanism, i.e. substrate orientation in subsite 2 aswell as stabilization of the transition state, overview)
Natural substrates and products: D-alanine:D-alanine (D-lactate) ligase (ADP) from Leuconostoc mesenteroides synthesizes the depsipeptide, D-alanyl-D-lactate, in addition to D-alanyl-D-alanine, when D-alanine and D-lactate are incubated simultaneously. Structure of bound D-alanine and D-lactate at the active subsites and substrate orientations, overview. With D-lactate a bifurcated H-bond from Arg301 to the R-OH of D-lactate may account for its orientation and nucleophile activation. This orientation is observed when the guanidino side chain of this residue is flexible. D-Alanine adopts an orientation that utilizes H-bonding to water 2882 and the D-alanyl phosphate in subsite 1. Both of these orientations provide mechanisms of deprotonation and place the nucleophile within 3.2 A of the electrophilic carbonyl of the D-alanyl phosphate intermediate for formation of the transition state, molecular docking and chiral specificity of lactate and alanine dockings, detailed overview
Cofactors: ATP
Metals and ions: Mg2+
Inhibitors (-): Vancomycin

Huyton, T.; Roper, D.I. Crystallization and preliminary X-ray characterization of VanA from Enterococcus faecium BM4147: towards the molecular basis of bacterial resistance to the glycopeptide antibiotic vancomycin (1999), Acta Crystallogr. Sect. D, 55, 1481-1483.
Organisms: Enterococcus faecium
Crystal structure: VanA crystallizes only in the presence of a phosphinate inhibitor analogue of D-alanine-D-alanine. The crystals diffract to at least 2.5 A resolution and are in the centred orthorhombic space group C2221
Cloning: expression in Escherichia coli

Perichon, B.; Reynolds, P.; Courvalin, P. VanD-type glycopeptide-resistant Enterococcus faecium BM4339 (1997), Antimicrob. Agents Chemother., 41, 2016-2018.
Organisms: Enterococcus faecium, Enterococcus faecium BM4339
Function: physiological function (the vanD gene encodes a D-Ala:D-Lac ligase related to VanA and VanB which is not transferable by conjugation. It renders the cells constitutively resistant to vancomycin with a minimum inhibitory concentration MIC of 0.064 mg/ml and to low levels of teicoplanin, MIC 0.004 mg/ml. Cytoplasmic peptidoglycan precursors that accumulate are mainly UDP-MurNAc-pentadepsipeptide, UDP-MurNAc-tetrapeptide, and UDP-MurNAc-tripeptide. The large proportion of UDP-MurNAc-pentadepsipeptide indicates that the mechanism of vancomycin resistance in BM4339 is similar to that in VanA and VanB strains. The presence of UDP-MurNAc-tripeptide implies that the rate of synthesis of D-AlaD-Ala or D-AlaD-Lac substrates is limiting) [Enterococcus faecium]

Dalla Costa, L.M.; Reynolds, P.E.; Souza, H.A.; Souza, D.C.; Palepou, M.F.; Woodford, N. Characterization of a divergent vanD-type resistance element from the first glycopeptide-resistant strain of Enterococcus faecium isolated in Brazil (2000), Antimicrob. Agents Chemother., 44, 3444-3446.
Organisms: Enterococcus faecium, Enterococcus faecium 10/96A
Function: physiological function (Enterococcus faecium 10/96A from Brazil is resistant to vancomycin with a minimum inhibitory concentration MIC of 0.256 mg/ml. Cytoplasmic peptidoglycan precursors from cells of strain 10/96A grown in the presence or absence of 0.004 mg of vancomycin/ml contain in both cases 95% UDP-MurNAc-pentadepsipeptide, 3% UDPMurNAc-pentapeptide, and 2% UDP-MurNAc-tetrapeptide, supporting the role of VanD4 as a D-Ala-D-Lac ligase and indicating that glycopeptide resistance is expressed constitutively) [Enterococcus faecium]

San Millan, A.; Depardieu, F.; Godreuil, S.; Courvalin, P. VanB-type Enterococcus faecium clinical isolate successively inducibly resistant to, dependent on, and constitutively resistant to vancomycin (2009), Antimicrob. Agents Chemother., 53, 1974-1982.
Organisms: Enterococcus faecium, Enterococcus faecium BM 4660
Function: physiological function (in the presence of vancomycin, production of the VanB D-Ala:D-Lac ligase is induced, which overcomes the defect in the synthesis of peptidoglycan precursors ending in D-AlaD-Ala due to a lack of functional Ddl D-Ala-D-Ala ligase. Vancomycin-dependent strain BM4660 synthesizes mainly UDP-MurNAc-pentadepsipeptide, 44%, whereas large amounts of UDP-MurNActripeptide, 39%, and small amounts of pentapeptide, 12%, and tetrapeptide, 5%, are present. The presence of tripeptide in large quantity suggests that the VanB ligase may not be sufficiently active to synthesize D-AlaD-Lac as rapidly as tripeptide is produced) [Enterococcus faecium]

Bugg, T.D.; Wright, G.D.; Dutka-Malen, S.; Arthur, M.; Courvalin, P.; Walsh, C.T. Molecular basis for vancomycin resistance in Enterococcus faecium BM4147: biosynthesis of a depsipeptide peptidoglycan precursor by vancomycin resistance proteins VanH and VanA (1991), Biochemistry, 30, 10408-10415.
Organisms: Enterococcus faecium, Enterococcus faecium BM4147
Substrates and products: D-Ala + D-2-hydroxybutanoate + ATP -> D-Ala-D-2-hydroxybutanoate + ADP + phosphate [Enterococcus faecium, Enterococcus faecium BM4147]; D-Ala + D-2-hydroxyvalerate + ATP -> D-Ala-D-2-hydroxyvalerate + ADP + phosphate [Enterococcus faecium, Enterococcus faecium BM4147]; D-Ala + D-Ala + ATP -> D-Ala-D-Ala + ADP + phosphate [Enterococcus faecium, Enterococcus faecium BM4147]; D-Ala + D-lactate + ATP -> D-Ala-D-lactate + ADP + phosphate [Enterococcus faecium, Enterococcus faecium BM4147]
KM: 0.6 mM for D-2-hydroxybutanoate (pH 8.6, 25°C) [Enterococcus faecium]; 3.2 mM for D-2-hydroxyvalerate (pH 8.6, 25°C) [Enterococcus faecium]; 7.1 mM for D-lactate (pH 8.6, 25°C) [Enterococcus faecium]; 38 mM for D-Ala (pH 8.6, 25°C) [Enterococcus faecium]
kcat: 1.57 s-1 for D-lactate (pH 8.6, 25°C) [Enterococcus faecium]; 1.8 s-1 for D-2-hydroxybutanoate (pH 8.6, 25°C) [Enterococcus faecium]; 2.6 s-1 for D-2-hydroxyvalerate (pH 8.6, 25°C) [Enterococcus faecium]; 4.92 s-1 for D-Ala (pH 8.6, 25°C) [Enterococcus faecium]
kcat/KM: 0.13 mM-1 s-1 for D-Ala (pH 8.6, 25°C) [Enterococcus faecium]; 0.22 mM-1 s-1 for D-lactate (pH 8.6, 25°C) [Enterococcus faecium]; 0.81 mM-1 s-1 for D-2-hydroxyvalerate (pH 8.6, 25°C) [Enterococcus faecium]; 3 mM-1 s-1 for D-2-hydroxybutanoate (pH 8.6, 25°C) [Enterococcus faecium]
Function: physiological function (VanA is a D-alanine:D-alanine ligase of altered substrate specificity. VanA catalyzes ester bond formation between D-alanine and the D-hydroxy acid products of VanH, the best substrate being D-2-hydroxybutyrate. The VanA product D-alanyl-D-2-hydroxybutyrate can then be incorporated into the UDPMurNAc-pentapeptide peptidoglycan precursor) [Enterococcus faecium]

Park, I.-S.; Lin, C.-H.; Walsh, C.T. Gain of D-alanyl-D-lactate or D-lactyl-D-alanine synthetase activities in three active-site mutants of the Escherichia coli D-alanyl-D-alanine ligase B (1996), Biochemistry, 35, 10464-10471.
Organisms: Escherichia coli
Substrates and products: D-Ala + D-2-hydroxybutanoate + ATP -> D-Ala-D-2-hydroxybutanoate + ADP + phosphate; D-Ala + D-Ala + ATP -> D-Ala-D-Ala + ADP + phosphate; D-Ala + D-lactate + ATP -> D-Ala-D-lactate + ADP + phosphate
KM: 0.88 mM for D-lactate (isoform VanA, pH 7.5, 37°C); 1.3 mM for D-lactate (isoform VanA, pH 6.0, 37°C); 1.5 mM for D-lactate (isoform VanA, pH 8.3, 37°C); 1.6 mM for D-lactate (mutant S150A, pH 6.0, 37°C); 2.2 mM for D-lactate (mutant S150A, pH 7.5, 37°C); 5.1 mM for D-lactate (mutant Y216F, pH 6.0, 37°C); 16 mM for D-Ala (mutant Y216F, pH 7.5, 37°C); 27 mM for D-lactate (mutant Y216F, pH 7.5, 37°C); 69 mM for D-Ala (isoform VanA, pH 8.3, 37°C); 80 mM for D-Ala (mutant S150A, pH 7.5, 37°C); 100 mM for D-Ala (isoform VanA, above 100 mM, pH 7.5, 37°C); 140 mM for D-Ala (mutant S150A, pH 6.0, 37°C); 150 mM for D-Ala (mutant Y216F, pH 6.0, 37°C)
kcat: 0.023 s-1 for D-lactate (mutant S150A, pH 6.0, 37°C); 0.057 s-1 for D-lactate (mutant S150A, pH 7.5, 37°C); 0.13 s-1 for D-lactate (mutant Y216F, pH 6.0, 37°C); 0.65 s-1 for D-lactate (isoform VanA, pH 6.0, 37°C); 0.67 s-1 for D-lactate (isoform VanA, pH 7.5, 37°C); 0.7 s-1 for D-lactate (mutant Y216F, pH 7.5, 37°C); 1.17 s-1 for D-lactate (isoform VanA, pH 8.3, 37°C); 3.3 s-1 for D-Ala (mutant S150A, pH 6.0, 37°C); 7.5 s-1 for D-Ala (mutant Y216F, pH 6.0, 37°C); 10.5 s-1 for D-Ala (mutant Y216F, pH 7.5, 37°C); 15 s-1 for D-Ala (isoform VanA, pH 8.3, 37°C); 15.7 s-1 for D-Ala (isoform VanA, pH 7.5, 37°C); 16.3 s-1 for D-Ala (mutant S150A, pH 7.5, 37°C)
kcat/KM: 0.014 mM-1 s-1 for D-lactate (mutant S150A, pH 6.0, 37°C); 0.024 mM-1 s-1 for D-Ala (mutant S150A, pH 6.0, 37°C); 0.025 mM-1 s-1 for D-lactate (mutant Y216F, pH 6.0, 37°C); 0.026 mM-1 s-1 for D-lactate (mutant S150A, pH 7.5, 37°C); 0.026 mM-1 s-1 for D-lactate (mutant Y216F, pH 7.5, 37°C); 0.028 mM-1 s-1 for D-Ala (isoform VanA, pH 7.5, 37°C); 0.05 mM-1 s-1 for D-Ala (mutant Y216F, pH 6.0, 37°C); 0.2 mM-1 s-1 for D-Ala (mutant S150A, pH 7.5, 37°C); 0.21 mM-1 s-1 for D-Ala (isoform VanA, pH 8.3, 37°C); 0.5 mM-1 s-1 for D-lactate (isoform VanA, pH 6.0, 37°C); 0.6 mM-1 s-1 for D-lactate (isoform VanA, pH 7.5, 37°C); 0.65 mM-1 s-1 for D-Ala (mutant Y216F, pH 7.5, 37°C); 0.74 mM-1 s-1 for D-lactate (isoform VanA, pH 8.3, 37°C)
Variants: S150A (mutant of D-Ala-D-Ala ligase Ddl, mutant has gained depsipeptide ligase activity, i.e. formation of D-Ala-D-Lac, D-Ala-D-hydroxybutyrate, with dipeptide/depsipeptide partition ratios that mimic the pH behaviour of D-Ala-D-lactate ligase VanA. Mutant displays a clear pH-dependent partitioning between the preferred depsipeptide product at low pH and the dipeptide product at high pH); Y216F (mutant of D-Ala-D-Ala ligase Ddl, mutant has gained depsipeptide ligase activity, i.e. formation of D-Ala-D-Lac, D-Ala-D-hydroxybutyrate, with dipeptide/depsipeptide partition ratios that mimic the pH behaviour of D-Ala-D-lactate ligase VanA. Mutant displays a clear pH-dependent partitioning between the preferred depsipeptide product at low pH and the dipeptide product at high pH)

Healy, V.L.; Mullins, L.S.; Li, X.; Hall, S.E.; Raushel, F.M.; Walsh, C.T. D-Ala–D-X ligases: evaluation of D-alanyl phosphate intermediate by MIX, PIX and rapid quench studies (2000), Chem. Biol., 7, 505-514.
Organisms: Enterococcus faecium
Substrates and products: D-Ala + D-lactate + ATP -> D-Ala-D-lactate + ADP + phosphate; reaction proceeds via rapid and reversible formation of the enzyme intermediate D-Ala-phosphate. Reversible cleavage of ATP to ADP and D-Ala-phosphate and reformation of ATP are detectable. D-Ala-phosphate is a common intermediate that serves as the electrophilic substrate in the condensation with D-Lac as nucleophilic cosubstrate

Nakagawa, T.; Satake, R.; Sato, M.; Kino, K. Structure-based modification of D-alanine-D-alanine ligase from Thermotoga maritima ATCC 43589 for depsipeptide synthesis (2011), Biosci. Biotechnol. Biochem., 75, 700-704.
Organisms: Thermotoga maritima, Thermotoga maritima ATCC 43589
Substrates and products: D-alanine + (R)-lactate + ATP -> D-alanyl-(R)-lactate + ADP + phosphate (mutants variants Y207F, S137G/Y207F, S137F/Y207F, S137T/Y207F, and S137A/Y207F from D-alanine-D-alanine ligase, EC 6.3.2.4. The wild-type D-alanine-D-alanine ligase, EC 6.3.2.4 does not show activity with (R)-lactate) [Thermotoga maritima, Thermotoga maritima ATCC 43589]; substrate specificity of recombinant D-alanine-D-alanine ligase mutant S137G/Y207F, overview [Thermotoga maritima, Thermotoga maritima ATCC 43589]
Cofactors: ATP [Thermotoga maritima]
Specific activity: 0.19 µmol/min/mg (D-alanyl-D-lactate depsipeptide formation activity, recombinant D-alanine-D-alanine ligase mutant S137F/Y207F, pH 7.5, 60°C) [Thermotoga maritima]; 0.39 µmol/min/mg (D-alanyl-D-lactate depsipeptide formation activity, recombinant D-alanine-D-alanine ligase mutant Y207F, pH 7.5, 60°C) [Thermotoga maritima]; 0.42 µmol/min/mg (D-alanyl-D-lactate depsipeptide formation activity, recombinant D-alanine-D-alanine ligase mutant S137A/Y207F, pH 7.5, 60°C) [Thermotoga maritima]; 1.2 µmol/min/mg (D-alanyl-D-lactate depsipeptide formation activity, recombinant D-alanine-D-alanine ligase mutant S137G/Y207F, pH 7.5, 60°C) [Thermotoga maritima]
Variants: structure-based modification of D-alanine-D-alanine ligase from strain ATCC 43589 for depsipeptide synthesis, overview [Thermotoga maritima]; S137A (site-directed mutagenesis, the mutant D-alanine-D-alanine ligase also shows formation of D-alanyl-D-lactate depsipeptide in contrast to the wild-type enzyme, EC 6.3.2.4, which is inactive with (R)-lactate) [Thermotoga maritima]; S137A/Y207F (site-directed mutagenesis, the mutant D-alanine-D-alanine ligase also shows formation of D-alanyl-D-lactate depsipeptide in contrast to the wild-type enzyme, EC 6.3.2.4, which is inactive with (R)-lactate) [Thermotoga maritima]; S137F/Y207F (site-directed mutagenesis, the mutant D-alanine-D-alanine ligase also shows formation of D-alanyl-D-lactate depsipeptide in contrast to the wild-type enzyme, EC 6.3.2.4, which is inactive with (R)-lactate) [Thermotoga maritima]; S137G/Y207F (site-directed mutagenesis, the mutant D-alanine-D-alanine ligase also shows formation of D-alanyl-D-lactate depsipeptide in contrast to the wild-type enzyme, EC 6.3.2.4, which is inactive with (R)-lactate) [Thermotoga maritima]; S137T/Y207F (site-directed mutagenesis, the mutant D-alanine-D-alanine ligase also shows formation of D-alanyl-D-lactate depsipeptide in contrast to the wild-type enzyme, EC 6.3.2.4, which is inactive with (R)-lactate) [Thermotoga maritima]; Y201F/Y207F (site-directed mutagenesis, the mutant D-alanine-D-alanine ligase also shows formation of D-alanyl-D-lactate depsipeptide in contrast to the wild-type enzyme, EC 6.3.2.4, which is inactive with (R)-lactate) [Thermotoga maritima]; Y207F (site-directed mutagenesis, the mutant D-alanine-D-alanine ligase also shows formation of D-alanyl-D-lactate depsipeptide in contrast to the wild-type enzyme, EC 6.3.2.4, which is inactive with (R)-lactate) [Thermotoga maritima]
pH optimum: 7.5 (assay at) [Thermotoga maritima]
Temperature optimum: 60 °C (assay at) [Thermotoga maritima]
Cloning: expression of mutant enzymes in Escherichia coli strain BL21(DE3) as His6-tagged proteins [Thermotoga maritima]
Purification: recombinant His6-tagged mutant enzymes from Escherichia coli strain BL21(DE3) by nickel affinity chromatography [Thermotoga maritima]
Application: synthesis (structure-based modification of D-alanine-D-alanine ligase from strain ATCC 43589 for D-alanyl-D-lactate and other depsipeptide synthesis by mutant S137G/Y207F) [Thermotoga maritima]

Meziane-Cherif, D.; Saul, F.A.; Moubareck, C.; Weber, P.; Haouz, A.; Courvalin, P.; Perichon, B. Molecular basis of vancomycin dependence in VanA-type Staphylococcus aureus VRSA-9 (2010), J. Bacteriol., 192, 5465-5471.
Organisms: Staphylococcus aureus, Staphylococcus aureus VRSA-9
Substrates and products: ligand binding sites of VRSA-9 Ddl, overview [Staphylococcus aureus, Staphylococcus aureus VRSA-9]
Cofactors: ATP [Staphylococcus aureus]
Metals and ions: Mg2+ (required) [Staphylococcus aureus]
Inhibitors (-): Oxacillin (VRSA-9 Ddl is less sensitive than VRSA-6 Ddl) [Staphylococcus aureus]
Function: evolution (the two amino acid substitutions Q260K/A283E via exchange at nucleotide positions 778 and 848, respectively, in VRSA-9 Ddl lead to the ability to synthesize precursors ending in D-Ala-D-Lac (72%) and D-Ala-D-Ala (21%) in the absence of vancomycin. The VRSA-9 Ddl has an altered D-Ala:D-Ala ligase activity relative to that of VRSA-6 with a Km for D-Ala of 2 mM at subsite 1 and 240 mM at subsite 2. The binding affinity for D-Ala at subsite 2 is 14fold lower than that of VRSA-6. The residues at nucleotide positions 778 and 848 are not conserved among D-Ala:DAla ligases and do not interact directly with the substrates. VRSA-9 Ddl shows the importance of conformational changes in the dimer interface which can indirectly affect the topology of the active site) [Staphylococcus aureus]
Variants: Q260K/A283E (the two amino acid substitutions result from point mutations at nucleotide positions 778 and 848, respectively. The mutant enzyme VRSA-9 synthesizes precursors ending in D-Ala-D-Lac (72%) and D-Ala-D-Ala (21%) in the absence of vancomycin. VRSA-9 Ddl shows a 200fold loss of activity and the importance of conformational changes in the dimer interface which can indirectly affect the topology of the active site) [Staphylococcus aureus]
Subunits: dimer (2 * 41000, recombinant C-terminally His6-tagged, SDS-PAGE) [Staphylococcus aureus]
Molecular weight: 41000 Da (2 * 41000, recombinant C-terminally His6-tagged, SDS-PAGE) [Staphylococcus aureus]; 82000 Da (recombinant C-terminally His6-tagged, gel filtration) [Staphylococcus aureus]
Crystal structure: VRSA-9 Ddl X-ray diffraction crystal structure determination and analysis [Staphylococcus aureus]
Cloning: expression of C-terminally His6-tagged VRSA-9 Ddl [Staphylococcus aureus]

Bisicchia, P.; Bui, N.K.; Aldridge, C.; Vollmer, W.; Devine, K.M. Acquisition of VanB-type vancomycin resistance by Bacillus subtilis: the impact on gene expression, cell wall composition and morphology (2011), Mol. Microbiol., 81, 157-178.
Organisms: Bacillus subtilis, Bacillus subtilis 168
Inhibitors (-): Vancomycin [Bacillus subtilis]
Function: acquisition of vancomycin resistance affects expression of WalRK and PhoPR regulon genes in the phosphate-limited state. Genetic regulation of vancomycin resistance involving also VanA, detailed overview [Bacillus subtilis]
Variants: construction of several mutant strains, generating a Bacillus subtilis strain BP341A expressing a depsipeptide-containing (D-Ala-D-Lac) lipid II, phenotype, overview. Strains BP341A-E, that require expression of the VanB-type operon for growth, have mutations in the endogenous Ddl ligase [Bacillus subtilis]
Cloning: gene vanA, the gene is located on a polycistronic van operon [Bacillus subtilis]

Bouvier, G.; Duclert-Savatier, N.; Desdouits, N.; Meziane-Cherif, D.; Blondel, A.; Courvalin, P.; Nilges, M.; Malliavin, T.E. Functional motions modulating VanA ligand binding unraveled by self-organizing maps (2014), J. Chem. Inf. Model., 54, 289-301.
Organisms: Enterococcus faecium, Enterococcus faecium BM4147
Natural substrates and products: D-alanine + (R)-lactate + ATP -> D-alanyl-(R)-lactate + ADP + phosphate [Enterococcus faecium, Enterococcus faecium BM4147]
Cofactors: ATP [Enterococcus faecium]
Function: physiological function (the enzyme is a key enzyme in the emergence of high level resistance to vancomycin in Enterococcus) [Enterococcus faecium]

Neuhaus, F.C. Role of the omega loop in specificity determination in subsite 2 of the D-alanine:D-alanine (D-lactate) ligase from Leuconostoc mesenteroides: a molecular docking study (2011), J. Mol. Graph. Model., 30, 31-37.
Organisms: Leuconostoc mesenteroides
Natural substrates and products: D-alanine + (R)-lactate + ATP -> D-alanyl-(R)-lactate + ADP + phosphate
Cofactors: ATP
Variants: F261Y (the mutant shows a complete loss of the ability to make D-alanyl-(R)-lactate)

Van Der Aart, L.; Lemmens, N.; Van Wamel, W.; Van Wezel, G. Substrate inhibition of VanA by D-alanine reduces vancomycin resistance in a VanX-dependent manner (2016), Antimicrob. Agents Chemother., 60, 4930-4939 .
Organisms: Streptomyces coelicolor, Streptomyces coelicolor M145, Streptomyces coelicolor ATCC BAA-471
Natural substrates and products: D-alanine + (R)-lactate + ATP -> D-alanyl-(R)-lactate + ADP + phosphate [Streptomyces coelicolor, Streptomyces coelicolor ATCC BAA-471, Streptomyces coelicolor M145]
Cofactors: ATP [Streptomyces coelicolor]
Inhibitors (-): D-alanine (substrate inhibition) [Streptomyces coelicolor]

Nakipoglu, M.; Yilmaz, F.; Icgen, B. vanA Gene harboring enterococcal and non-enterococcal isolates expressing high level vancomycin and teicoplanin resistance reservoired in surface waters (2017), Bull. Environ. Contam. Toxicol., 98, 712-719 .
Organisms: Comamonas testosteroni, Comamonas testosteroni Ni11, Enterococcus faecalis, Enterococcus faecalis Cr07, Enterococcus faecalis E07, Enterococcus faecalis Pb06, Enterococcus faecium, Enterococcus faecium 330, Pseudomonas fluorescens, Pseudomonas fluorescens SDS3, Pseudomonas koreensis, Pseudomonas koreensis Cu12, Pseudomonas koreensis Hg10, Pseudomonas koreensis Hg11, Pseudomonas plecoglossicida, Pseudomonas plecoglossicida Ag10, Raoultella planticola, Raoultella planticola Ag11
Natural substrates and products: D-alanine + (R)-lactate + ATP -> D-alanyl-(R)-lactate + ADP + phosphate [Pseudomonas fluorescens, Enterococcus faecalis, Enterococcus faecium, Comamonas testosteroni, Raoultella planticola, Pseudomonas plecoglossicida, Pseudomonas koreensis, Enterococcus faecalis Cr07, Comamonas testosteroni Ni11, Enterococcus faecium 330, Pseudomonas plecoglossicida Ag10, Pseudomonas koreensis Hg11, Pseudomonas koreensis Hg10, Pseudomonas fluorescens SDS3, Enterococcus faecalis Pb06, Enterococcus faecalis E07, Raoultella planticola Ag11, Pseudomonas koreensis Cu12]
Cofactors: ATP [Pseudomonas fluorescens, Enterococcus faecalis, Enterococcus faecium, Comamonas testosteroni, Raoultella planticola, Pseudomonas plecoglossicida, Pseudomonas koreensis]
Subunits: x * 39000, SDS-PAGE [Pseudomonas fluorescens, Enterococcus faecalis, Enterococcus faecium, Comamonas testosteroni, Raoultella planticola, Pseudomonas plecoglossicida, Pseudomonas koreensis]

Kruse, T.; Levisson, M.; de Vos, W.M.; Smidt, H. vanI a novel D-Ala-D-Lac vancomycin resistance gene cluster found in Desulfitobacterium hafniense (2014), Microb. Biotechnol., 7, 456-466 .
Organisms: Desulfitobacterium hafniense, Desulfitobacterium hafniense Y51
Natural substrates and products: D-alanine + (R)-lactate + ATP -> D-alanyl-(R)-lactate + ADP + phosphate [Desulfitobacterium hafniense, Desulfitobacterium hafniense Y51]
Cofactors: ATP [Desulfitobacterium hafniense]

Enzyme: EC 6.1.2.1: D-alanine-(R)-lactate ligase.
Class: Ligases > Forming carbon-oxygen bonds > acid—alcohol ligases (ester synthases)
Synonyms: D-Ala-D-Lac ligase, D-Ala:D-Lac ligase, D-alanine-D-lactate ligase, D-alanine:D-alanine (D-lactate) ligase (ADP), D-alanine:D-lactate ligase, depsipeptide ligase, VanA, VanB, VanD, VanD4, VRSA-9 Ddl
BRENDA pathways: peptidoglycan biosynthesis
KEGG pathways: Peptidoglycan biosynthesis
MetaCyc pathways: UDP-N-acetylmuramoyl-pentapeptide biosynthesis I (meso-diaminopimelate containing); UDP-N-acetylmuramoyl-pentapeptide biosynthesis II (lysine-containing); UDP-N-acetylmuramoyl-pentapeptide biosynthesis III (meso-diaminopimelate containing); vancomycin resistance I
Meziane-Cherif 1994, Protein: V583, isoform VanB
Perichon 2000, Protein: BM4416 [Enterococcus faecium, Enterococcus faecium BM4416]
Sova 2009, Protein: isoform VanA
Neuhaus 2010, Names used: D-alanine:D-alanine (D-lactate) ligase (ADP); D-alanine:D-lactate ligase
Huyton 1999, Protein: BM4147, isoform VanA
Huyton 1999, Names used: D-alanine-D-lactate ligase; VanA
Perichon 1997, Protein: BM4339 [Enterococcus faecium, Enterococcus faecium BM4339]
Perichon 1997, Names used: VanD [Enterococcus faecium]
Dalla Costa 2000, Protein: 10/96A [Enterococcus faecium, Enterococcus faecium 10/96A]
Dalla Costa 2000, Names used: VanD4 [Enterococcus faecium]
San Millan 2009, Protein: BM 4660 [Enterococcus faecium, Enterococcus faecium BM 4660]
San Millan 2009, Names used: VanB [Enterococcus faecium]
Bugg 1991, Protein: BM4147 [Enterococcus faecium, Enterococcus faecium BM4147]
Park 1996, Names used: depsipeptide ligase
Meziane-Cherif 2010, Names used: VRSA-9 Ddl [Staphylococcus aureus]
Bisicchia 2011, Protein: gene vanA [Bacillus subtilis, Bacillus subtilis 168]
Bisicchia 2011, Names used: D-Ala-D-Lac ligase [Bacillus subtilis]; VanA [Bacillus subtilis]
Bouvier 2014, Protein: vanA (P25051) [Enterococcus faecium, Enterococcus faecium BM4147]
Bouvier 2014, Names used: D-Ala:D-Lac ligase [Enterococcus faecium]; VanA [Enterococcus faecium]
Neuhaus 2011, Names used: D-alanine:D-alanine (D-lactate) ligase (ADP); VanA; VanB
Van Der Aart 2016, Names used: D-Ala-D-Lac ligase [Streptomyces coelicolor]; D-alanyl-D-lactate ligase [Streptomyces coelicolor]; VanA [Streptomyces coelicolor]
Nakipoglu 2017, Names used: D-alanine-D-lactate ligase [Pseudomonas fluorescens, Enterococcus faecalis, Enterococcus faecium, Comamonas testosteroni, Raoultella planticola, Pseudomonas plecoglossicida, Pseudomonas koreensis]; VanA [Pseudomonas fluorescens, Enterococcus faecalis, Enterococcus faecium, Comamonas testosteroni, Raoultella planticola, Pseudomonas plecoglossicida, Pseudomonas koreensis]
Kruse 2014, Names used: D-Ala-D-Lac ligase [Desulfitobacterium hafniense]; VanI [Desulfitobacterium hafniense]